A biochemical reaction

## Equation
Aminoacyl-tRNA + Peptidyl-tRNA <=> tRNA + Peptidyl-aminoacyl-tRNA

## Compounds
  tRNA (C00066, C10H17O10PR2(C5H8O6PR)n)
  Peptidyl-tRNA (C02056)
  Aminoacyl-tRNA (C05156, C12H19NO11PR3(C5H8O6PR)n)
  Peptidyl-aminoacyl-tRNA (C05157, C14H21N2O12PR4(C5H8O6PR)n(C2H2NOR)n)

## Substrate-product pairs
  tRNA / Peptidyl-tRNA (RC00055)
  Aminoacyl-tRNA / Peptidyl-aminoacyl-tRNA (RC00064)

The reaction described above: peptidyl-tRNA:aminoacyl-tRNA N-peptidyltransferase
KEGG reaction R04685

## Enzymes
  peptidyltransferase (EC 2.3.2.12)

## Cross-references
  RHEA: 12063
